EC 3.1.1.55: acetylsalicylate deacetylase

Reaction catalysed:
- acetylsalicylate + H2O = salicylate + acetate + H(+)
Other names: aspirin esterase
Comments:
- Not identical with EC 3.1.1.1, EC 3.1.1.2, EC 3.1.1.7 or EC 3.1.1.8.
- The activity of the liver cytosol enzyme is highest with acetyl esters of aryl alcohols, and thioesters are also hydrolyzed.
- The microsomal enzyme also hydrolyzes some other negatively charged esters.
- Best substrates were esters of salicylate with long-chain alcohols.
Class: Hydrolases (EC 3.-.-.-) > Acting on ester bonds (EC 3.1.-.-) > Carboxylic ester hydrolases (EC 3.1.1.-)
Rhea reactions: acetylsalicylate + H2O = salicylate + acetate + H(+) (RHEA:11752)
